RASAL2 (RAS protein activator like 2)
Signalling relations curated in SPIKE. Organism: Homo sapiens.

Member of: RASGAPs (family)
Interacts with: NFKBIB (Y2H) [PMID 14743216, 17145710]; MCC (Y2H) [PMID 17145710]; YWHAG (Y2H) [PMID 15324660, 17145710]